# CD209
Organism: Homo sapiens
Protein name: CD209 antigen

Ligands in cell-cell communication lists:
CEACAM1 (Cell adhesion molecule CEACAM1): listed by CellPhoneDB v5, CellTalkDB, Cellinker (via LIANA), ConnectomeDB2025, ICELLNET v2, LRdb, NicheNet v2, connectomeDB2020; Adhesion by CEAM; adhesion-adhesion; plasma membrane ligand; PMID 16282604, 16246332
ICAM3 (Intercellular adhesion molecule 3): listed by CellPhoneDB v5, CellTalkDB, ConnectomeDB2025, NicheNet v2, connectomeDB2020; Adhesion by ICAM; ligand-receptor; plasma membrane ligand; PMID 15795245
ICAM5 (Intercellular adhesion molecule 5): listed by CellChatDB (via LIANA), CellChatDB v2, NicheNet v2; ICAM signalling; cell-cell contact; PMID 15795245
ICAM2 (Intercellular adhesion molecule 2): listed by CellPhoneDB v5, ConnectomeDB2025; Adhesion by ICAM; ligand-receptor; PMID 11017109
ITGAM (Integrin alpha-M): listed by ConnectomeDB2025; PMID 16246332
ITGB2 (Integrin beta-2): listed by ConnectomeDB2025; PMID 16246332